A human signalling or metabolic network element (an asterisk marks a variant)

Definition
PSTPIP1 -> MEFV

Steps
Step 1: PSTPIP1 activates MEFV.

Genes
  PSTPIP1; proline-serine-threonine phosphatase interacting protein 1 (GeneID 9051)
  MEFV; MEFV innate immuity regulator, pyrin (GeneID 4210)

Name of this network: Regulation of Pyrin inflammasome signaling pathway, PSTPIP1
KEGG network element N01570, Homo sapiens
Type: Reference

Network maps
  NLR signaling (nt06521)
  Yersinia (nt06183)

Pathways
  NOD-like receptor signaling pathway (hsa04621)

References
  Schnappauf O et al. The Pyrin Inflammasome in Health and Disease. Front Immunol 10:1745 (2019) doi:10.3389/fimmu.2019.01745
  Masumoto J et al. Molecular biology of autoinflammatory diseases. Inflamm Regen 41:33 (2021) doi:10.1186/s41232-021-00181-8
  Manthiram K et al. The monogenic autoinflammatory diseases define new pathways in human innate immunity and inflammation. Nat Immunol 18:832-842 (2017) doi:10.1038/ni.3777
